AICDA: innate immunity interactions
Curated in InnateDB. Organism: Homo sapiens.

- AICDA interacts with APP (physical association). protein array, PMID 21832049
- AICDA interacts with IRF8 (physical association; IRF8 dna, AICDA dna). chromatin immunoprecipitation assays, B cell, tonsil, PMID 16380510
- AICDA interacts with MIR155 (translational regulation; MIR155 rna, AICDA rna). fluorescence technology, epithelial cell, embryonic kidney cell line, PMID 21831295
- MIR93 interacts with AICDA (translational regulation; MIR93 rna, AICDA rna). fluorescence technology, epithelial cell, embryonic kidney cell line, PMID 21831295